Proposed Nrf2-ARE signaling pathway
The Nrf2-Antioxidant Response Element Signaling Pathway and Its  Activation by Oxidative  Stress. Truyen Nguyen, et al. J Biol Chem. 2009 May 15;284(20):13291-13295. PMC2679427, F3

Proposed Nrf2-ARE signaling pathway. Nrf2 is expressed constitutively in the cell and translocates directly to the nucleus following its synthesis. Following transactivation of its genes, Nrf2 is targeted for degradation by Keap1 in the nucleus, a process that requires the transient shuttling of Keap1 into this compartment. In cells under stress, stabilization of Nrf2 is thought to be dependent on mechanisms that either prevent or reduce access of Keap1 to Nrf2. This figure was reproduced from Ref. .

Text mining of the figure suggests these Mus musculus genes: 106821731, Gsta2, Keap1
